# Mevalonyl-CoA <=> Anhydromevalonyl-CoA + H2O
KEGG reaction R13752

## Equation
Mevalonyl-CoA <=> Anhydromevalonyl-CoA + H2O

## Substrate-product pairs
  Mevalonyl-CoA / Anhydromevalonyl-CoA (RC02416)

## Pathways
  Biosynthesis of various siderophores (map00975)
  Metabolic pathways (map01100)
  Biosynthesis of secondary metabolites (map01110)

## Modules
  Fusarinine C biosynthesis, ornithine => fusarinine C (M01071)

## Orthologs
  mevalonyl-CoA hydratase (SIDH, K22150)

## Comment
  mevalonyl-CoA hydratase
  unclear reaction

## References
  Poonsiri T et al. SidF, a dual substrate N5-acetyl-N5-hydroxy-L-ornithine transacetylase involved  in Aspergillus fumigatus siderophore biosynthesis. J Struct Biol X 11:100119 (2025) PMID:39845173
